Glcp-alpha-octyl (cpd25949) in ModelSEED biochemistry

formula C14H28O6, charge 0, mass 292.0; SMILES CCCCCCCCO[C@H]1O[C@H](CO)[C@@H](O)[C@H](O)[C@H]1O; InChIKey HEGSGKPQLMEBJL-RGDJUOJXSA-N

Synonyms: octyl alpha-D-glucopyranoside

MetaCyc CPD0-1048

Formed in:
- H2O [inside] + ATP [inside] + Glcp-alpha-octyl [inside] => ADP [inside] + Phosphate [inside] + H+ [inside] + Glcp-alpha-octyl [outside] (rxn18682, EC 3.6.3.39)
- Glcp-alpha-octyl [outside] <=> Glcp-alpha-octyl [inside] (rxn29448)
- H+ [outside] + Glcp-alpha-octyl [outside] <=> H+ [inside] + Glcp-alpha-octyl [inside] (rxn29618)
- H2O [inside] + ATP [inside] + Glcp-alpha-octyl [outside] => ADP [inside] + Phosphate [inside] + H+ [inside] + Glcp-alpha-octyl [inside] (rxn29761)
- H+ [inside] + Glcp-alpha-octyl [outside] <=> H+ [outside] + Glcp-alpha-octyl [inside] (rxn29840)
Consumed in:
- UDP-D-galacto-1,4-furanose + Glcp-alpha-octyl <=> UDP + H+ + Galf-beta-1,6-Glcp-alpha-octyl (rxn26143, EC 2.4.1.-)